Relations of Homo sapiens CPOX in KEGG, through Pathway Commons
These relations were computed from reaction records, so a cited paper may support only one of the underlying steps.

CPOX catalyses a step that follows the step catalysed by GNMT; INMT.
CPOX catalyses a step that precedes the step catalysed by GNMT; HNMT; INMT; KMT5B; MARS1; METTL6; TPMT.